A compound

[Properties]
  Formula: C7H8O4
  Exact mass: 156.0423
  Mol weight: 156.136

[Reactions]
  Benzoate + NADH + H+ + Oxygen <=> this compound + NAD+ (R07188, EC 1.14.12.10)

This compound is 1,6-Dihydroxycyclohexa-2,4-diene-1-carboxylate.
KEGG compound C04634
Also called: 1,2-Dihydroxycyclohexa-3,5-diene-1-carboxylate

[Cross-references]
  CAS: 60463-06-1
  PubChem: 7223
  ChEBI: 17708 36104
  NIKKAJI: J782.107G
